Network: GH-Jak-STAT signaling pathway
KEGG network element N00907, Homo sapiens
Type: Reference

Definition:
GH -> GHR -> JAK2 -> STAT5 => IGF1

Steps:
1) GH (GH1, GH2) activates GHR.
2) GHR activates JAK2.
3) JAK2 activates STAT5 (STAT5A, STAT5B).
4) STAT5 induces expression of IGF1.

Genes:
GH1; growth hormone 1 (GeneID 2688)
GH2; growth hormone 2 (GeneID 2689)
GHR; growth hormone receptor (GeneID 2690)
JAK2; Janus kinase 2 (GeneID 3717)
STAT5A; signal transducer and activator of transcription 5A (GeneID 6776)
STAT5B; signal transducer and activator of transcription 5B (GeneID 6777)
IGF1; insulin like growth factor 1 (GeneID 3479)

Network maps:
GHRH-GH-IGF signaling (nt06324)

Pathways:
Growth hormone synthesis, secretion and action (hsa04935)

References:
Lu M et al. Targeting growth hormone function: strategies and therapeutic applications. Signal Transduct Target Ther 4:3 (2019) doi:10.1038/s41392-019-0036-y
Argetsinger LS and Carter-Su C. Mechanism of signaling by growth hormone receptor. Physiol Rev 76:1089-107 (1996) PMID:8874495
Dehkhoda F et al. The Growth Hormone Receptor: Mechanism of Receptor Activation, Cell Signaling, and Physiological Aspects. Front Endocrinol (Lausanne) 9:35 (2018) doi:10.3389/fendo.2018.00035
Carter-Su C et al. Role of the tyrosine kinase JAK2 in signal transduction by growth hormone. Pediatr Nephrol 14:550-7 (2000) doi:10.1007/s004670000366
